# Tyrosine-protein kinase receptor (gene DDR1, UniProt Q0V7M6, BMDBP01220)

Organism: Bos taurus
Type: enzyme
General function: Involved in ATP binding

## Associated metabolites
ADP